Text mining of the figure suggests these Homo sapiens genes: ERBB2, BAX, BAD, GATA4

Caption: Potential signaling pathways involved in anthracycline-induced cardiomyocyte injury. Anthracycline-induced cell death is balanced by intracellular survival signaling which is linked to neuregulin/ErbB2 and Akt activation. The suggested principal mechanism of anthracycline damage is via generation of reactive oxygen species ROS by iron-anthracycline complexes, leading to lipid peroxidation and membrane damage. Oxidative stress (ROS, nitric oxide NO, and peroxynitrite ONOO–) causes activation of kinase pathways (mitogen-activated protein kinase MAPK, stress-activated protein kinase SAPK, c-Jun N-terminal kinases JNK) modulating response to anthracyclines and linking to apoptotic pathway. In mitochondria, ROS and calcium overload lead to the release of cytochrome c (cyt c) from mitochondria into cytoplasm, via mitochondrial permeability transition pore opening (mPTP), which results in membrane potential dissipation (delta psi m), activation of caspases and apoptosis. Other putative mechanisms include damage to nuclear DNA, disruption of sarcomeric protein, suppression of transcription factors (GATA-4, p300, p53) that regulate cell survival and sarcomeric protein synthesis, and disturbance of energy metabolism.
Paper: Mitochondria Death/Survival Signaling Pathways in Cardiotoxicity Induced by Anthracyclines and Anticancer-Targeted Therapies. David Montaigne, et al. Biochem Res Int. 2012;2012:951539. PMC3318211, F1
Pathway figure: Signaling pathways involved in anthracycline-induced cardiomyocyte injury
